probable major facilitator superfamily (MFS) transporter probable MFS transporter (PA3467)

Organism: Pseudomonas aeruginosa PAO1
Location: Cytoplasmic Membrane
General function: transmembrane transport, transport
Specific function: transmembrane transporter activity, transporter activity